IRAK4 (Homo sapiens): relations recorded in HumanCyc
The pairs below are inferred automatically from reactions and complexes. Any citations are for those, not for the pair itself.

IRAK4 catalyses a step that follows the step catalysed by OGA [PMID 11788610].